Kinetic measurements of one enzymatic reaction
Bos taurus: phosphodiesterase I (EC 3.1.4.1), ENPP3 (P15396). Source: Enzymic hydrolysis of phosphonate esters. Reaction mechanism of intestinal 5'-nucleotide phosphodiesterase (PMID 191060).
  forward direction; tissue intestine; rate law Ping Pong Bi Bi; pH 8, 30 °C; Km(4-Nitrophenyl chloromethylphosphonate) 0.041 M, Vmax 0.008333 mol s^-1 g^-1

Reaction: H2O + 4-Nitrophenyl chloromethylphosphonate <-> p-Nitrophenol + Chloromethylphosphonate (SABIO-RK)